MNXR109346: (3E)-4-(2-hydroxyphenyl)-2-oxobut-3-enoate hydro-lyase

Reaction: salicylaldehyde (MNXM1593) + pyruvate (MNXM23) = (3E)-4-(2-hydroxyphenyl)-2-oxobut-3-enoate (MNXM2044) + H2O (WATER)
Mass and charge balanced.
EC numbers: 4.1.2.45 (trans-o-hydroxybenzylidenepyruvate hydratase-aldolase); 4.2.1.-

The same reaction in each source database:
- KEGG R05136 ((3E)-4-(2-hydroxyphenyl)-2-oxobut-3-enoate hydro-lyase): Salicylaldehyde + Pyruvate <=> trans-o-Hydroxybenzylidenepyruvate + H2O
- MetaCyc RXN-8615: trans-O-hydroxybenzylidenepyruvate + H2O => salicylaldehyde + pyruvate
- Rhea 27389: (3E)-4-(2-hydroxyphenyl)-2-oxobut-3-enoate + H2O = salicylaldehyde + pyruvate
- ModelSEED rxn03484 ((3E)-4-(2-hydroxyphenyl)-2-oxobut-3-enoate hydro-lyase; 2'-hydroxybenzalpyruvate aldolase; NsaE; R05136; tHBPA hydratase-aldolase; trans-o-hydroxybenzylidenepyruvate hydratase-aldolase): Pyruvate + Salicylaldehyde = H2O + trans-O-Hydroxybenzylidenepyruvate
- ModelSEED rxn06861 ((3E)-4-(2-hydroxyphenyl)-2-oxobut-3-enoate hydro-lyase; 2'-hydroxybenzalpyruvate aldolase; NsaE; tHBPA hydratase-aldolase; trans-o-hydroxybenzylidenepyruvate hydratase-aldolase): Pyruvate + Salicylaldehyde = H2O + trans-O-Hydroxybenzylidenepyruvate
- ModelSEED rxn33700 ((3E)-4-(2-hydroxyphenyl)-2-oxobut-3-enoate hydro-lyase; 2'-hydroxybenzalpyruvate aldolase; NsaE; rxn869_v; tHBPA hydratase-aldolase; trans-o-hydroxybenzylidenepyruvate hydratase-aldolase): H2O + trans-O-Hydroxybenzylidenepyruvate = Pyruvate + Salicylaldehyde
- ModelSEED rxn33701 ((3E)-4-(2-hydroxyphenyl)-2-oxobut-3-enoate hydro-lyase; 2'-hydroxybenzalpyruvate aldolase; NsaE; rxn869_x; tHBPA hydratase-aldolase; trans-o-hydroxybenzylidenepyruvate hydratase-aldolase): H2O + trans-O-Hydroxybenzylidenepyruvate = Pyruvate + Salicylaldehyde
